Caption: Heme biosynthesis pathway. T. gondii can de novo–synthesize heme in a complex pathway, compartmentalized between the mitochondrion, cytosol, and apicoplast. FS for the enzymes are color-coded (in circles). Experimentally validated enzymes are circled in black.3ALAS, aminolevulinate synthase; ALAD, aminolevulinate dehydratase; PBGD, porphobilinogen deaminase; UROS, uroporphyrinogen synthase; UROD, uroporphyrinogen decarboxylase; PPO, protoporphyrinogen oxidase.
Paper: Vitamin and cofactor acquisition in apicomplexans: Synthesis versus salvage. Aarti Krishnan, et al. J Biol Chem. 2020 Jan 17;295(3):701-714. PMC6970920, Figure 7
Pathway figure: Heme biosynthesis pathway
